Akh
Organism: Drosophila melanogaster
Protein name: Adipokinetic hormone

Receptors in cell-cell communication lists:
AkhR: listed by FlyPhoneDB, FlyPhoneDB2; other; high rank; annotation
CCAP-R (Cardioacceleratory peptide receptor): listed by FlyPhoneDB, FlyPhoneDB2; other; high rank; annotation
CrzR: listed by FlyPhoneDB, FlyPhoneDB2; other; high rank; annotation